Pathway figure: The similar activation process of autophagy and NFKB pathway in response to Salmonella
Paper: Autophagy and Ubiquitination in Salmonella Infection and the Related Inflammatory Responses. Lidan Wang, et al. Front Cell Infect Microbiol. 2018;8:78. PMC5861197, F4
Candidate Homo sapiens genes, from OCR of the figure and alias matching: SHARPIN, OTULIN, OPTN

Caption: The similar activation process of autophagy and NF-κB pathway in response to Salmonella. Upon exposed in cytosol, Salmonellae were Ub coated and following the recruitment of HOIP, HOIL, and Sharpin. The combination of HOIP, HOIL, and Sharpin is termed as LUBAC, which can synthesize the M1-linked Ub chains. Ultimately, the M1-linked linear poly-Ub coated on Salmonellae recruit OPTN and NEMO to initiate autophagy and NF-κB signaling pathways, which play crucial roles in restrict proliferation of Salmonellae independently. OTULIN is a DUB which inhibits the recruitment of NEMO and ultimately NF-κB pathway by restraining the formation of M1-linked Ub chains.
